Tgfbr2
Organism: Mus musculus
Protein name: TGF-beta receptor type-2

Ligands in cell-cell communication lists:
Tgfb1 (Transforming growth factor beta-1 proprotein): listed by Baccin 2020, Cain 2020, CellTalkDB, ConnectomeDB2025, Ding 2016, NicheNet v1, OmniPath ligrecextra, Skelly 2018, Yuzwa 2016; stimulation; Cytokine; secreted ligand; curators' verdict: correct; PMID 12121646, 10716993, 15034927, 11274345, 22710166, 1310899, 12809600, 21054789, 22949611, 20538542, 8047140, 23034983, 9261125, 16200688, 11382746, 12717440, 9865696, 20519943, 15099563, 21098712, 7878020, 21900405, 16127449, 7521335, 7594497, 19109155, 7935686, 18922473, 10026191, 15282297, 18490733, 19038247, 9311995, 15761148, 21372296, 22703233, 19920116, 21041659, 26194464, 23070005, 8515656, 16572188, 18382895, 21278795, 11279127, 11792802, 8242742, 20207738, 20856203, 26201938, 20860622, 11278410, 21614932, 11013220, 12738796, 17979848, 18758450, 19747910, 21071413, 24403530, 22315516, 17070508, 11323414, 20060931, 22943793, 24336330, 10678166, 16446785, 18855897, 23784029, 20616810, 15653932, 17404308, 8389764, 7706250, 12729750, 22874531, 7852346, 17934056, 15003992, 17768418, 35443807, 2871107, 16474430, 26192618, 14557817, 19732719, 21441952, 24132110, 12724770, 19010789, 26966341, 18423981, 16424049, 12154066, 8106553, 11133108, 15548370, 12767520, 19050695, 17673906, 11157754, 23331499, 1333888, 20644162, 15265520, 15761153
Tgfb2 (Transforming growth factor beta-2 proprotein): listed by Baccin 2020, Cain 2020, CellTalkDB, ConnectomeDB2025, Ding 2016, NicheNet v1, OmniPath ligrecextra, Skelly 2018, Yuzwa 2016; inferred from the human pair; stimulation; Cytokine; secreted ligand; curators' verdict: correct; PMID 14996829, 11157754, 8106553, 12729750, 1310899, 12809600, 21071413, 16446785, 28192420, 28228478, 23331499
Tgfb3 (Transforming growth factor beta-3 proprotein): listed by Baccin 2020, Cain 2020, CellTalkDB, ConnectomeDB2025, Ding 2016, NicheNet v1, Skelly 2018, Yuzwa 2016; inferred from the human pair; Cytokine; secreted ligand; curators' verdict: correct; PMID 21423151, 8940041, 11850637, 12729750, 11382746, 8106553
Gdf15 (Growth/differentiation factor 15): listed by CellChatDB v2, CellTalkDB, LIANA mouse consensus, OmniPath ligrecextra; GDF signalling; secreted signaling; KEGG: mmu04350; PMID 31172564
Cgn (Cingulin): listed by Cain 2020, LIANA mouse consensus, Skelly 2018
Bmp8a (Bone morphogenetic protein 8A): listed by CellTalkDB, LIANA mouse consensus; PMID 28465413
A0A5F8MPT6: listed by OmniPath ligrecextra; PMID 32196115
Adam12 (Disintegrin and metalloproteinase domain-containing protein 12): listed by CellTalkDB; PMID 17620406
App (Amyloid-beta precursor protein): listed by NicheNet v1; predicted
Bmp8b (Bone morphogenetic protein 8B): listed by CellTalkDB; PMID 28465413
Cd320 (CD320 antigen): listed by NicheNet v1; predicted
Cdh5 (Cadherin-5): listed by NicheNet v1; predicted
F11r (Junctional adhesion molecule A): listed by NicheNet v1; predicted
Gdf10 (Growth/differentiation factor 10): listed by ConnectomeDB2025; PMID 21518866
Lgals3 (Galectin-3): listed by NicheNet v1; predicted
Ocln (Occludin): listed by NicheNet v1; predicted
Pik3cb (Phosphatidylinositol 4,5-bisphosphate 3-kinase catalytic subunit beta isoform): listed by NicheNet v1; predicted
Ptprf (Receptor-type tyrosine-protein phosphatase F): listed by NicheNet v1; predicted
Q91YU7: listed by OmniPath ligrecextra; stimulation; PMID 8106553, 11850637, 17145710, 9872992, 21071413, 21423151, 12729750, 11382746, 16446785, 29170498, 15017149, 7852346, 7878020, 18243111, 18988627, 23180781, 11157754, 23331499
Rps27a (Ubiquitin-ribosomal protein eS31 fusion protein): listed by OmniPath ligrecextra
Uba52 (Ubiquitin-ribosomal protein eL40 fusion protein): listed by OmniPath ligrecextra
Ubb (Polyubiquitin-B): listed by OmniPath ligrecextra
Ubc (Polyubiquitin-C): listed by OmniPath ligrecextra
Ubg: listed by Cain 2020